Target: ABTB2
Organism: Homo sapiens
Identifier: Q8N961
Protein name: Ankyrin repeat and BTB/POZ domain-containing protein 2

Regulation collected from pathway and interaction resources:
- AR (Androgen receptor) regulates transcription of ABTB2 [HTRIdb; PMID 20610535]
- FOXP3 (Forkhead box protein P3) regulates transcription of ABTB2 [HTRIdb; PMID 20554955]
- Binding partners, no direction known: CUL3 [BioGRID, HPRD; PMID 36936774, 18429817, 18459963]; DNTT [HPRD, Lit-BM-17; PMID 18429817]

Intercellular roles and location: intracellular